butaprost
organism not stated, Comparative Toxicogenomics Database, MeSH C048491

Interactions in context:
- butaprost binds to and results in increased activity of PTGER2 protein (PMID 11595431, 14622681)

Effects on cell and tissue processes:
- butaprost results in increased apoptotic process, in Hippocampus, Neurons (PMID 15234114)
- [butaprost results in increased apoptotic process] which results in increased abundance of Cyclic AMP, in Hippocampus, Neurons (PMID 15234114)
- 6-isopropoxy-9-oxoxanthene-2-carboxylic acid inhibits the reaction [butaprost results in decreased cell population proliferation], in T-Lymphocytes, Regulatory (PMID 19539567)
- butaprost results in decreased cell population proliferation, in T-Lymphocytes, Regulatory (PMID 19539567)
